Lpar6 (MGI:MGI:1914418)
GO-CAM causal activity model. Organism: Mus musculus.

Annotated activities:
- Lpar6 acts causally upstream of or within blastocyst hatching [mutant phenotype: PMID 27869233]